Insulin signalling pathway in hepatocytes
Genetic Predisposition in NAFLD and NASH: Impact on Severity of Liver Disease and Response to Treatment. Paola Dongiovanni, et al. Curr Pharm Des. 2013 Sep;19(29):5219-5238. PMC3850262, F5

The insulin signalling pathway in hepatocytes. Insulin (I) binding to the extracellular subunits of insulin receptor (InsR) leads to activation of tyrosine kinase in the intracellular domain, adenosine triphosphate (ATP) binding and finally receptor autophosphorylation. ENPP1 is a membrane glycoprotein that interact with InsR inhibiting its kinase activity. InsR autophosphorylation is followed by phosphorylation of the insulin-receptor substrates (IRS), activation of phosphoinositide 3-kinase (PI3-kinase) and subsequent phosphorylation of Akt/PKB (protein kinase B), which are involved in mediating the metabolic effect of insulin. FOXO1 is a transcription factor that in the absence of insulin induces gluconeogenesis, lipoprotein export, and apoptosis. Insulin-mediated Akt phosphorylation of FOXO1 leads to its nuclear exclusion, ubiquitination, and subsequent proteasomal degradation.
